methionine biosynthesis
Organism: Saccharomyces cerevisiae S288C
Type: Gene Ontology causal activity model
Gene products: MET6, MET7

Activities:
1. tetrahydrofolylpolyglutamate synthase activity, enabled by MET7 [automatically integrated combinatorial: GO_REF:0000123]
   chemical entity + L-glutamate(1-) + ATP(4-) => chemical entity + hydrogenphosphate + ADP(3-) [GO_REF:0000123]
   occurs in: cytosol [GO_REF:0000123]
   part of: L-methionine biosynthetic process [GO_REF:0000123]
2. 5-methyltetrahydropteroyltriglutamate-homocysteine S-methyltransferase activity, enabled by MET6 [automatically integrated combinatorial: GO_REF:0000123]
   L-homocysteine zwitterion + 5-methyltetrahydropteroyltri-L-glutamate(4-) => L-methionine zwitterion + tetrahydropteroyltri-L-glutamate(4-) [GO_REF:0000123]
   occurs in: cytosol [GO_REF:0000123]
   part of: L-methionine biosynthetic process [GO_REF:0000123]